Regulog: NsrR2 - Various betaproteobacteria
Species: Various betaproteobacteria
Database: RegPrecise 3
Biological process: Nitrosative stress response
Effector: Nitric oxide
Regulator family: Rrf2
Regulator type: Transcription factor
Regulation mode: repressor
Genomes: Thiobacillus denitrificans (1 genes); Thauera sp. MZ1T (3 genes); Nitrosomonas europaea ATCC 19718 (5 genes); Chromobacterium violaceum ATCC 12472 (7 genes); Methylobacillus flagellatus KT (1 genes); Methylotenera mobilis JLW8 (2 genes)
Most common sites: CATGCATACGGTATGCATG, GATGCATTTAATATGTATC, GATACATATTAAATGCATC, GGTGTATATTAGATACATC, GATATATTATTAATATATC, GATATATTAATAATATATC

Regulated gene orthologs, most conserved first:
- hmp (Flavohemoprotein (Hemoglobin-like protein) (Flavohemoglobin) (Nitric oxide dioxygenase) (EC 1.14.12.17)): 4 of 6 genomes (Tbd_2329, CV3488, Mfla_0639, Mmol_1063)
- nsrR (Nitrite-sensitive transcriptional repressor NsrR): 4 of 6 genomes (Tmz1t_0412, NE0928, CV3487, Mmol_1062)
- nirK (Copper-containing nitrite reductase (EC 1.7.2.1)): 2 of 6 genomes (NE0927, CV2007)
- fdxA (4Fe-4S ferredoxin, iron-sulfur binding): 1 of 6 genomes (Tmz1t_0414)
- cccA (Cytochrome c, class I): 1 of 6 genomes (NE0925)
- nirK2 (Copper-containing nitrite reductase (EC 1.7.2.1)): 1 of 6 genomes (NE0924)
- norB (Nitric-oxide reductase (EC 1.7.99.7), quinol-dependent): 1 of 6 genomes (CV3494)
- nasA (Nitrate/nitrite transporter): 1 of 6 genomes (CV2228)
- PF03781 (Probable signal peptide protein): 1 of 6 genomes (CV2008)
- PF02630 (Copper chaperone, SCO1/SenC family protein): 1 of 6 genomes (CV2009)
